L-methionine biosynthesis via de novo pathway in Escherichia coli O6:K15:H31 (strain 536 / UPEC)

Class: Amino-acid biosynthesis

Sub-pathway: L-methionine from L-homocysteine (MetE route)
Step 1 of 1: 5-methyltetrahydropteroyltriglutamate--homocysteine methyltransferase, gene metE (ECP_4023), UniProt Q0TAP6, EC 2.1.1.14
  5-methyltetrahydropteroyltri-L-glutamate + L-homocysteine = tetrahydropteroyltri-L-glutamate + L-methionine [RHEA:21196]
  Cofactors: Zn(2+)
  Evidence for the pathway: by sequence model

Sub-pathway: O-succinyl-L-homoserine from L-homoserine
Step 1 of 1: Homoserine O-succinyltransferase, gene metAS (ECP_4223), UniProt Q0TA56, EC 2.3.1.46
  L-homoserine + succinyl-CoA = O-succinyl-L-homoserine + CoA [RHEA:22008]
  Location: Cytoplasm
  Evidence for the pathway: by sequence model
